Subunit: LATS2
Organism: Homo sapiens

Complexes listed under this subunit:
NF2 x2, LATS2 x2 [PDB; PDB:4zri]
LATS2-SIAH2-ZYX complex: SIAH2, ZYX, LATS2 [CORUM; PMID 27030211]